Curated chemical-gene interactions, Comparative Toxicogenomics Database (part 13 of 21)
Organism: Rattus norvegicus

- SRT1720 inhibits the reaction [[the compound results in increased abundance of Cadmium] which results in increased activity of SOD2 protein] (PMID 36527706)
- allyl sulfide inhibits the reaction [the compound results in decreased activity of SORD protein] (PMID 18972399)
- zinc chloride inhibits the reaction [the compound results in decreased activity of SORD protein] (PMID 18972399)
- [the compound results in increased abundance of Cadmium] which results in decreased expression of SOX4 mRNA (PMID 39012411)
- [the compound results in increased abundance of Cadmium] which results in increased expression of SOX6 mRNA (PMID 39012411)
- bisindolylmaleimide I inhibits the reaction [the compound results in increased phosphorylation of and results in decreased activity of SP1 protein] (PMID 12499119)
- [the compound results in increased abundance of Cadmium] which results in decreased expression of SP1 mRNA (PMID 35384129)
- [the compound results in increased abundance of Cadmium] which results in decreased expression of SP1 protein (PMID 35384129)
- the compound results in increased phosphorylation of and results in decreased activity of SP1 protein (PMID 12499119)
- [Sodium Selenite results in increased abundance of Selenium] inhibits the reaction [[the compound results in increased abundance of Cadmium] which results in decreased expression of SP1 mRNA] (PMID 35384129)
- [Sodium Selenite results in increased abundance of Selenium] inhibits the reaction [[the compound results in increased abundance of Cadmium] which results in decreased expression of SP1 protein] (PMID 35384129)
- [the compound results in increased abundance of Cadmium] which results in decreased expression of SP7 mRNA (PMID 30933759)
- [the compound results in increased abundance of Cadmium] which results in decreased expression of SPACA4 mRNA (PMID 39012411)
- [the compound results in increased abundance of Cadmium] which results in increased expression of SPAG16 mRNA (PMID 39012411)
- [the compound results in increased abundance of Cadmium] which results in decreased expression of SPATA6 mRNA (PMID 39012411)
- [the compound results in increased abundance of Cadmium] which results in increased expression of SPDEF mRNA (PMID 39012411)
- [the compound results in increased abundance of Cadmium] which results in increased expression of SPDYA mRNA (PMID 39012411)
- [the compound results in increased abundance of Cadmium] which results in decreased expression of SPEF1 mRNA (PMID 39012411)
- [the compound results in increased abundance of Cadmium] which results in increased expression of SPEG mRNA (PMID 39012411)
- [the compound results in increased abundance of Cadmium] which results in increased expression of SPETEX2B mRNA (PMID 39012411)
- [the compound results in increased abundance of Cadmium] which results in increased expression of SPETEX2D mRNA (PMID 39012411)
- [the compound results in increased abundance of Cadmium] which results in increased expression of SPETEX2F mRNA (PMID 39012411)
- [the compound results in increased abundance of Cadmium] which results in decreased expression of SPP1 mRNA (PMID 30933759)
- Curcumin inhibits the reaction [the compound results in increased export of SPP1 protein] (PMID 29421648)
- [the compound results in increased abundance of Cadmium] which results in increased expression of SPRR1A mRNA (PMID 39012411)
- [the compound results in increased abundance of Cadmium] which results in decreased expression of SPRY4 mRNA (PMID 39012411)
- [the compound results in increased abundance of Cadmium] which results in decreased expression of SPSB2 mRNA (PMID 39012411)
- [the compound results in increased abundance of Cadmium] which results in increased expression of SPTA1 mRNA (PMID 39012411)
- brusatol inhibits the reaction [[the compound results in increased abundance of Cadmium] which results in increased expression of SQSTM1 protein] (PMID 34695510)
- [the compound results in increased abundance of Cadmium] which results in increased expression of SQSTM1 protein (PMID 30933759, 34695510)
- Trehalose analog inhibits the reaction [the compound results in increased expression of SQSTM1 protein] (PMID 31650140)
- 4-amino-5-(4-methylphenyl)-7-(tert-butyl)pyrazolo(3,4-d)pyrimidine inhibits the reaction [the compound results in increased phosphorylation of SRC protein] (PMID 19233221)
- KN 93 inhibits the reaction [the compound results in increased phosphorylation of SRC protein] (PMID 19233221)
- [the compound results in increased abundance of Cadmium] which results in increased expression of SRD5A2 mRNA (PMID 39012411)
- [the compound results in increased abundance of Cadmium] which results in decreased expression of SSFA2 mRNA (PMID 39012411)
- [the compound results in increased abundance of Cadmium] which results in increased expression of STAB2 mRNA (PMID 39012411)
- [the compound co-treated with diallyl disulfide] results in decreased expression of STAG1 mRNA (PMID 31077537)
- 3,3',4,5'-tetrahydroxystilbene inhibits the reaction [the compound results in decreased expression of STAR mRNA] (PMID 31496657)
- 3,3',4,5'-tetrahydroxystilbene inhibits the reaction [the compound results in decreased expression of STAR protein] (PMID 31496657)
- [the compound results in increased abundance of Cadmium] which affects the expression of STAR mRNA (PMID 31654709, 32497815)
- [the compound results in increased abundance of Cadmium] which affects the expression of STAR protein (PMID 31654709)
- [the compound results in increased abundance of Cadmium] which results in decreased expression of STAR mRNA (PMID 26935153, 29527696, 32781062)
- [the compound results in increased abundance of Cadmium] which results in decreased expression of STAR protein (PMID 32497815)
- Grape Seed Extract inhibits the reaction [[the compound results in increased abundance of Cadmium] which results in decreased expression of STAR mRNA] (PMID 26935153)
- royal jelly inhibits the reaction [[the compound results in increased abundance of Cadmium] which results in decreased expression of STAR mRNA] (PMID 29527696)
- [Sodium Selenite co-treated with coenzyme Q10] inhibits the reaction [the compound results in decreased expression of STAR protein] (PMID 37967787)
- U 0126 inhibits the reaction [the compound results in increased expression of STAR protein] (PMID 32892022)
- wogonin inhibits the reaction [[the compound results in increased abundance of Cadmium] which results in decreased expression of STAR mRNA] (PMID 32781062)
- [the compound results in increased abundance of Cadmium] which results in decreased expression of STAU2 mRNA (PMID 39012411)
- [the compound results in increased abundance of Cadmium] which results in decreased expression of STBD1 mRNA (PMID 39012411)
- [the compound results in increased abundance of Cadmium] which results in decreased expression of STC2 mRNA (PMID 39012411)
- [the compound results in increased abundance of Cadmium] which results in decreased expression of STEAP2 mRNA (PMID 39012411)
- [the compound results in increased abundance of Cadmium] which results in increased expression of STFA3 mRNA (PMID 39012411)
- [the compound results in increased abundance of Cadmium] which results in increased expression of STIP1 mRNA (PMID 39012411)
- [the compound results in increased abundance of Cadmium] which results in increased expression of STMN4 mRNA (PMID 39012411)
- [the compound results in increased abundance of Cadmium] which results in decreased expression of STRN mRNA (PMID 39012411)
- [the compound results in increased abundance of Cadmium] which results in increased expression of STS mRNA (PMID 39012411)
- [the compound results in increased abundance of Cadmium] which results in decreased expression of STX11 mRNA (PMID 39012411)
- [the compound results in increased abundance of Cadmium] which results in decreased expression of STX3 mRNA (PMID 39012411)
- [the compound results in increased abundance of Cadmium] which results in decreased expression of STX6 mRNA (PMID 39012411)
- [the compound results in increased abundance of Cadmium] which results in increased expression of SULT1B1 mRNA (PMID 39012411)
- [the compound results in increased abundance of Cadmium] which results in increased expression of SULT1C2 mRNA (PMID 39012411)
- [the compound results in increased abundance of Cadmium] which results in increased expression of SULT1C3 mRNA (PMID 39012411)
- [the compound results in increased abundance of Cadmium] which results in increased expression of SULT2A1 mRNA (PMID 39012411)
- [the compound co-treated with diallyl disulfide] results in decreased expression of SUMO1 mRNA (PMID 31077537)
- [the compound results in increased abundance of Cadmium] which results in increased expression of SUSD2 mRNA (PMID 39012411)
- [the compound results in increased abundance of Cadmium] which results in increased expression of SYNE1 mRNA (PMID 39012411)
- Quercetin inhibits the reaction [the compound results in increased expression of SYNGAP1 protein] (PMID 37460789)
- [the compound results in increased abundance of Cadmium] which results in increased expression of SYNGR3 mRNA (PMID 39012411)
- [the compound results in increased abundance of Cadmium] which results in increased expression of TAAR7H mRNA (PMID 39012411)
- [the compound results in increased abundance of Cadmium] which results in increased expression of TAAR8B mRNA (PMID 39012411)
- [the compound results in increased abundance of Cadmium] which results in increased expression of TAC1 mRNA (PMID 39012411)
- [the compound results in increased abundance of Cadmium] which results in increased expression of TAC4 mRNA (PMID 39012411)
- [the compound results in increased abundance of Cadmium] which results in decreased expression of TACC3 mRNA (PMID 39012411)
- [the compound results in increased abundance of Cadmium] which results in increased expression of TAF12 mRNA (PMID 39012411)
- [the compound results in increased abundance of Cadmium] which results in increased expression of TAF7L mRNA (PMID 39012411)
- [the compound results in increased abundance of Cadmium] which results in decreased expression of TAGLN mRNA (PMID 39012411)
- [the compound results in increased abundance of Cadmium] which results in increased expression of TARDBP mRNA (PMID 39012411)
- [the compound results in increased abundance of Cadmium] which results in decreased expression of TAX1BP1 mRNA (PMID 39012411)
- [the compound results in increased abundance of Cadmium] which results in decreased expression of TBC1D22B mRNA (PMID 39012411)
- [the compound results in increased abundance of Cadmium] which results in decreased expression of TCEAL8 mRNA (PMID 39012411)
- Dactinomycin inhibits the reaction [the compound results in increased expression of TCF4 mRNA] (PMID 20459685)
- [the compound results in increased abundance of Cadmium] which results in decreased expression of TCHP mRNA (PMID 39012411)
- [the compound results in increased abundance of Cadmium] which results in increased activity of TDO2 protein (PMID 35489423)
- [the compound results in increased abundance of Cadmium] which results in increased expression of TEPP mRNA (PMID 39012411)
- Selenium inhibits the reaction [the compound results in increased expression of TERT mRNA] (PMID 16600092)
- Acetylcysteine inhibits the reaction [[[the compound results in increased abundance of Cadmium] which co-treated with hydroquinone] results in decreased expression of TET1 mRNA] (PMID 33188856)
- [the compound results in increased abundance of Cadmium] which affects the expression of TET1 mRNA (PMID 39119833)
- [[the compound results in increased abundance of Cadmium] which co-treated with Acetylcysteine] results in decreased expression of TET1 mRNA (PMID 33188856)
- [[the compound results in increased abundance of Cadmium] which co-treated with hydroquinone] results in decreased expression of TET1 mRNA (PMID 33188856)
- [the compound results in increased abundance of Cadmium] which results in decreased expression of TET1 mRNA (PMID 33188856)
- [the compound results in increased abundance of Cadmium] which results in decreased expression of TEX15 mRNA (PMID 39012411)
- [the compound results in increased abundance of Cadmium] which results in increased expression of TEX36 mRNA (PMID 39012411)
- Acetylcysteine inhibits the reaction [the compound results in decreased expression of TFAM mRNA] (PMID 36493885)
- [the compound co-treated with diallyl disulfide] results in decreased expression of TFDP2 mRNA (PMID 31077537)
- [the compound results in increased abundance of Cadmium] which results in increased expression of TG mRNA (PMID 39012411)
- [the compound results in increased abundance of Cadmium] which results in increased expression of TGAP1 mRNA (PMID 39012411)
- Acetylcysteine inhibits the reaction [the compound results in increased expression of TGFB1 mRNA] (PMID 36493885)
- [the compound results in increased abundance of Cadmium] which results in increased expression of TGFB1 mRNA (PMID 37244046)
- [the compound results in increased abundance of Cadmium] which results in increased expression of TGFB1 protein (PMID 37244046)
- Calcium Carbonate promotes the reaction [Cholecalciferol inhibits the reaction [[the compound results in increased abundance of Cadmium] which results in increased expression of TGFB1 mRNA]] (PMID 37244046)
- Calcium Carbonate promotes the reaction [Cholecalciferol inhibits the reaction [[the compound results in increased abundance of Cadmium] which results in increased expression of TGFB1 protein]] (PMID 37244046)
- Cholecalciferol inhibits the reaction [[the compound results in increased abundance of Cadmium] which results in increased expression of TGFB1 mRNA] (PMID 37244046)
- Cholecalciferol inhibits the reaction [[the compound results in increased abundance of Cadmium] which results in increased expression of TGFB1 protein] (PMID 37244046)
- Decitabine inhibits the reaction [the compound results in increased expression of TGFB1] (PMID 22457795)
- Qing Ye Dan inhibits the reaction [the compound results in increased expression of TGFB1 protein] (PMID 28992620)
- [the compound results in increased abundance of Cadmium] which results in decreased expression of TGFB2 mRNA (PMID 39012411)
- Qing Ye Dan inhibits the reaction [the compound results in increased expression of TGFBR1 protein] (PMID 28992620)
- [the compound results in increased abundance of Cadmium] which results in increased expression of THRSP mRNA (PMID 39012411)
- Curcumin inhibits the reaction [the compound results in increased export of TIMP1 protein] (PMID 29421648)
- Acetylcysteine inhibits the reaction [[[the compound results in increased abundance of Cadmium] which co-treated with hydroquinone] results in decreased expression of TIMP2 mRNA] (PMID 33188856)
- Acetylcysteine inhibits the reaction [[the compound results in increased abundance of Cadmium] which results in decreased expression of TIMP2 mRNA] (PMID 33188856)
- [[the compound results in increased abundance of Cadmium] which co-treated with hydroquinone] results in decreased expression of TIMP2 mRNA (PMID 33188856)
- [the compound results in increased abundance of Cadmium] which results in decreased expression of TIMP2 mRNA (PMID 33188856)
- Acetylcysteine inhibits the reaction [[[the compound results in increased abundance of Cadmium] which co-treated with hydroquinone] results in decreased expression of TIMP3 mRNA] (PMID 33188856)
- Acetylcysteine inhibits the reaction [[the compound results in increased abundance of Cadmium] which results in decreased expression of TIMP3 mRNA] (PMID 33188856)
- [[the compound results in increased abundance of Cadmium] which co-treated with hydroquinone] results in decreased expression of TIMP3 mRNA (PMID 33188856)
- [the compound results in increased abundance of Cadmium] which results in decreased expression of TIMP3 mRNA (PMID 33188856)
- [the compound results in increased abundance of Cadmium] which results in increased expression of TINF2 mRNA (PMID 39012411)
- the compound results in decreased expression of and affects the localization of TJP1 protein (PMID 36928142)
- [the compound results in increased abundance of Cadmium] which results in decreased expression of TJP1 mRNA (PMID 31390532)
- [the compound results in increased abundance of Cadmium] which results in decreased expression of TJP1 protein (PMID 31390532)
- Chlorogenic Acid inhibits the reaction [[the compound results in increased abundance of Cadmium] which results in decreased expression of TJP1 mRNA] (PMID 31390532)
- Chlorogenic Acid inhibits the reaction [[the compound results in increased abundance of Cadmium] which results in decreased expression of TJP1 protein] (PMID 31390532)
- doramapimod inhibits the reaction [the compound results in decreased expression of TJP1 protein] (PMID 36928142)
- N(6),N(6)-dimethyladenine promotes the reaction [the compound results in decreased expression of TJP1 protein] (PMID 15618353)
- [the compound results in increased abundance of Cadmium] which results in decreased expression of TLE1 mRNA (PMID 39012411)
- [the compound results in increased abundance of Cadmium] which results in decreased expression of TLR2 mRNA (PMID 39012411)
- acetovanillone inhibits the reaction [the compound results in increased expression of TLR4 protein] (PMID 37002251)
- acetovanillone promotes the reaction [Carvedilol inhibits the reaction [the compound results in increased expression of TLR4 protein]] (PMID 37002251)
- agomelatine inhibits the reaction [[the compound results in increased abundance of Cadmium] which results in increased expression of TLR4 protein] (PMID 36356678)
- [the compound results in increased abundance of Cadmium] which results in increased expression of TLR4 protein (PMID 36356678)
- Carvedilol inhibits the reaction [the compound results in increased expression of TLR4 protein] (PMID 37002251)
- Carvedilol promotes the reaction [acetovanillone inhibits the reaction [the compound results in increased expression of TLR4 protein]] (PMID 37002251)
- [the compound results in increased abundance of Cadmium] which results in increased expression of TMCO4 mRNA (PMID 39012411)
- [the compound results in increased abundance of Cadmium] which results in decreased expression of TMED7 mRNA (PMID 39012411)
- [the compound results in increased abundance of Cadmium] which results in increased expression of TMEM116 mRNA (PMID 39012411)
- 4-phenylbutyric acid inhibits the reaction [[the compound results in increased abundance of Cadmium] which results in increased expression of TMEM132A mRNA] (PMID 38001299)
- [the compound results in increased abundance of Cadmium] which results in increased expression of TMEM132A mRNA (PMID 38001299)
- isoquercitrin inhibits the reaction [[the compound results in increased abundance of Cadmium] which results in increased expression of TMEM132A mRNA] (PMID 38001299)
- [the compound results in increased abundance of Cadmium] which results in decreased expression of TMEM263 mRNA (PMID 39012411)
- [the compound results in increased abundance of Cadmium] which results in decreased expression of TMEM65 mRNA (PMID 39012411)
- [the compound results in increased abundance of Cadmium] which results in decreased expression of TMEM71 mRNA (PMID 39012411)
- [the compound results in increased abundance of Cadmium] which results in increased expression of TMOD1 mRNA (PMID 39012411)
- [the compound results in increased abundance of Cadmium] which results in decreased expression of TMTC3 mRNA (PMID 39012411)
- acetovanillone inhibits the reaction [the compound results in increased expression of TNF protein] (PMID 37002251)
- acetovanillone promotes the reaction [Carvedilol inhibits the reaction [the compound results in increased expression of TNF protein]] (PMID 37002251)
- Acetylcysteine inhibits the reaction [the compound results in increased expression of TNF mRNA] (PMID 36493885)
- Ascorbic Acid inhibits the reaction [the compound results in increased secretion of TNF protein] (PMID 38284084)
- brusatol inhibits the reaction [zingerone inhibits the reaction [[the compound results in increased abundance of Cadmium] which results in increased expression of TNF protein]] (PMID 38595292)
- [the compound results in increased abundance of Cadmium] which results in increased expression of TNF mRNA (PMID 29527696)
- [the compound results in increased abundance of Cadmium] which results in increased expression of TNF protein (PMID 31390532, 31639282, 32781062)
- Carvedilol inhibits the reaction [the compound results in increased expression of TNF protein] (PMID 37002251)
- Carvedilol promotes the reaction [acetovanillone inhibits the reaction [the compound results in increased expression of TNF protein]] (PMID 37002251)
- Chlorogenic Acid inhibits the reaction [[the compound results in increased abundance of Cadmium] which results in increased expression of TNF protein] (PMID 31390532)
- Cholecalciferol inhibits the reaction [[the compound results in increased abundance of Cadmium] which results in increased expression of TNF protein] (PMID 37244046)
- Decitabine inhibits the reaction [the compound results in increased expression of TNF protein] (PMID 22457795)
- dendropanoxide inhibits the reaction [[the compound results in increased abundance of Cadmium] which results in increased expression of TNF protein] (PMID 36718047)
- Fatty Acids, Omega-3 inhibits the reaction [[[nickel chloride results in increased abundance of Nickel] co-treated with [the compound results in increased abundance of Cadmium]] results in increased expression of TNF protein] (PMID 31639282)
- Fra a 1 allergen, Fragaria ananassa inhibits the reaction [the compound results in increased expression of TNF mRNA] (PMID 28110594)
- galangin inhibits the reaction [[the compound results in increased abundance of Cadmium] which results in increased expression of TNF protein] (PMID 35384154)
- Hemin inhibits the reaction [the compound results in increased expression of TNF] (PMID 19150641)
- [lead chloride co-treated with the compound co-treated with Mercuric Chloride co-treated with sodium arsenite] results in increased expression of TNF protein (PMID 36646412)
- Metformin inhibits the reaction [the compound results in increased secretion of TNF protein] (PMID 38284084)
- [[nickel chloride results in increased abundance of Nickel] co-treated with [the compound results in increased abundance of Cadmium]] results in increased expression of TNF protein (PMID 31639282)
- protocatechuic acid inhibits the reaction [the compound results in increased expression of TNF mRNA] (PMID 32392679)
- protocatechuic acid inhibits the reaction [the compound results in increased expression of TNF protein] (PMID 32392679)
- Qing Ye Dan inhibits the reaction [the compound results in increased expression of TNF protein] (PMID 28992620)
- royal jelly inhibits the reaction [[the compound results in increased abundance of Cadmium] which results in increased expression of TNF mRNA] (PMID 29527696)
- Silymarin inhibits the reaction [[the compound results in increased abundance of Cadmium] which results in increased expression of TNF protein] (PMID 36718047)
- Sodium Selenite affects the reaction [[lead chloride co-treated with the compound co-treated with Mercuric Chloride co-treated with sodium arsenite] results in increased expression of TNF protein] (PMID 36646412)
- [Sodium Selenite co-treated with coenzyme Q10] inhibits the reaction [the compound results in increased expression of TNF protein] (PMID 37967787)
- [Sodium Selenite co-treated with zinc chloride] affects the reaction [[lead chloride co-treated with the compound co-treated with Mercuric Chloride co-treated with sodium arsenite] results in increased expression of TNF protein] (PMID 36646412)
- Sodium Selenite inhibits the reaction [the compound results in increased expression of TNF protein] (PMID 24954678)
- taxifolin inhibits the reaction [the compound results in increased secretion of TNF protein] (PMID 38284084)
- Telmisartan inhibits the reaction [the compound results in increased expression of TNF] (PMID 21819444)
- Triiodothyronine inhibits the reaction [[the compound results in increased abundance of Cadmium] which results in increased expression of TNF protein] (PMID 36868496)
- wogonin inhibits the reaction [[the compound results in increased abundance of Cadmium] which results in increased expression of TNF protein] (PMID 32781062)
- zinc chloride inhibits the reaction [[lead chloride co-treated with the compound co-treated with Mercuric Chloride co-treated with sodium arsenite] results in increased expression of TNF protein] (PMID 36646412)
- zingerone inhibits the reaction [[the compound results in increased abundance of Cadmium] which results in increased expression of TNF protein] (PMID 38595292)
- [the compound results in increased abundance of Cadmium] which results in decreased expression of TNFRSF11B mRNA (PMID 30933759)
- Plant Extracts inhibits the reaction [the compound results in decreased expression of TNFRSF11B protein] (PMID 25656917)
- Polyphenols inhibits the reaction [the compound results in decreased expression of TNFRSF11B protein] (PMID 25656917)
- zinc chloride inhibits the reaction [the compound results in decreased expression of TNFRSF11B protein] (PMID 23726800)
- [the compound results in increased abundance of Cadmium] which results in increased expression of TNFRSF1A mRNA (PMID 39012411)
- [the compound results in increased abundance of Cadmium] which results in increased expression of TNFSF11 mRNA (PMID 30933759)
- Plant Extracts inhibits the reaction [the compound results in increased expression of TNFSF11 protein] (PMID 25656917)
- Polyphenols inhibits the reaction [the compound results in increased expression of TNFSF11 protein] (PMID 25656917)
- zinc chloride inhibits the reaction [the compound results in increased expression of TNFSF11 protein] (PMID 23726800)
- [the compound results in increased abundance of Cadmium] which results in increased expression of TNFSF13B mRNA (PMID 39012411)
- [the compound results in increased abundance of Cadmium] which results in increased expression of TNNC2 mRNA (PMID 39012411)
- agomelatine inhibits the reaction [[the compound results in increased abundance of Cadmium] which results in increased expression of TNNI3 protein] (PMID 36356678)
- [the compound results in increased abundance of Cadmium] which results in increased expression of TNNI3 protein (PMID 36356678)
- [the compound results in increased abundance of Cadmium] which results in decreased expression of TOB2 mRNA (PMID 39012411)
- Acetylcysteine inhibits the reaction [[the compound results in increased abundance of Cadmium] which results in increased expression of TP53 protein] (PMID 33031904)
- Acetylcysteine inhibits the reaction [the compound results in increased expression of TP53 protein] (PMID 36493885)
- [the compound co-treated with diallyl disulfide] results in decreased expression of TP53 mRNA (PMID 31077537)
- [the compound results in increased abundance of Cadmium] which results in increased expression of and affects the localization of TP53 protein (PMID 33031904)
- pifithrin inhibits the reaction [[the compound results in increased abundance of Cadmium] which results in increased expression of TP53 protein] (PMID 33031904)
- Resveratrol inhibits the reaction [the compound results in increased acetylation of TP53 protein] (PMID 36493885)
- Resveratrol inhibits the reaction [the compound results in increased expression of TP53 mRNA] (PMID 24492640)
- Resveratrol inhibits the reaction [the compound results in increased expression of TP53 protein] (PMID 36493885)
- Selenium inhibits the reaction [the compound results in increased expression of TP53 protein] (PMID 16600092)
- [the compound results in increased abundance of Cadmium] which results in decreased expression of TP53I11 mRNA (PMID 39012411)
- [the compound results in increased abundance of Cadmium] which results in increased expression of TPCN2 mRNA (PMID 39012411)
- [the compound results in increased abundance of Cadmium] which results in increased expression of TPM3 mRNA (PMID 39012411)
- [the compound results in increased abundance of Cadmium] which results in decreased expression of TRIB2 mRNA (PMID 39012411)
- [the compound results in increased abundance of Cadmium] which results in increased expression of TRIM17 mRNA (PMID 39012411)
- [the compound results in increased abundance of Cadmium] which results in decreased expression of TRIM2 mRNA (PMID 39012411)
- [the compound results in increased abundance of Cadmium] which results in increased expression of TRIM65 mRNA (PMID 39012411)
- [the compound results in increased abundance of Cadmium] which results in decreased expression of TRMT12 mRNA (PMID 39012411)
- [the compound results in increased abundance of Cadmium] which results in decreased expression of TRPS1 mRNA (PMID 39012411)
- [the compound results in increased abundance of Cadmium] which results in increased expression of TRPV1 mRNA (PMID 39012411)
- [the compound results in increased abundance of Cadmium] which results in increased expression of TRPV6 mRNA (PMID 39012411)
- Acetylcysteine inhibits the reaction [the compound results in increased phosphorylation of TSC2 protein] (PMID 21195169)
- [the compound co-treated with diallyl disulfide] results in decreased expression of TSG101 mRNA (PMID 31077537)
- [the compound results in increased abundance of Cadmium] which results in increased expression of TSG101 mRNA (PMID 39012411)
- [the compound results in increased abundance of Cadmium] which results in increased expression of TSGA10 mRNA (PMID 39012411)
- [Hydrocarbons, Chlorinated co-treated with the compound co-treated with lead chloride] results in increased expression of TSHB protein (PMID 12011480)

Compound: Cadmium Chloride (MeSH D019256)
